N2-((2S)-2-(3,5-difluorophenyl)-2-hydroxyethanoyl)-N1-((7S)-5-methyl-6-oxo-6,7-dihydro-5H-dibenzo(b,d)azepin-7-yl)-L-alaninamide
Cavia porcellus, Comparative Toxicogenomics Database, MeSH C484278

N2-((2S)-2-(3,5-difluorophenyl)-2-hydroxyethanoyl)-N1-((7S)-5-methyl-6-oxo-6,7-dihydro-5H-dibenzo(b,d)azepin-7-yl)-L-alaninamide affects the cleavage of protein:
- APP (PMID 15340006)
